# BANP (BTG3 associated nuclear protein)

Organism: Homo sapiens
Source: CollecTRI2
Regulator class: candidate transcription cofactor
Content: signed links from curated resources and from text mining of abstracts (ExTRI2); counts in brackets are statements of an increase or a decrease

Activated targets (7):
- CDKN1A (cyclin dependent kinase inhibitor 1A): ExTRI2 (4 up, 0 down); PMID 25721046, 12494467, 26629941, 26325577
- GAD2 (glutamate decarboxylase 2): ExTRI2 (2 up, 0 down); PMID 22978699, 32807076
- IL10 (interleukin 10): ExTRI2 (2 up, 0 down); PMID 26168735
- LARP1 (La ribonucleoprotein 1, translational regulator): ExTRI2; PMID 29969631
- PDCD1 (programmed cell death 1): ExTRI2; PMID 30301506
- TIGAR (TP53 induced glycolysis regulatory phosphatase): ExTRI2; PMID 25721046
- TP53 (tumor protein p53): ExTRI2 (4 up, 1 down); PMID 15701641, 22074660, 19303885, 20075864, 27934984, 32144153, 25721046

Repressed targets (30):
- PPARG (peroxisome proliferator activated receptor gamma): ExTRI2 (0 up, 2 down); PMID 34450266
- CANX (calnexin): ExTRI2 (0 up, 2 down); PMID 31422285
- CXCL8 (C-X-C motif chemokine ligand 8): ExTRI2; PMID 25239884
- STAT3 (signal transducer and activator of transcription 3): ExTRI2, IntAct (0 up, 5 down); PMID 25993445, 34689394, 26609032, 28232831
- CDH1 (cadherin 1): ExTRI2 (2 up, 1 down); PMID 25086032, 26825466
- KRT8 (keratin 8): ExTRI2 (0 up, 2 down); PMID 18822384
- RELA (RELA proto-oncogene, NF-kB subunit): ExTRI2; PMID 18981184
- MIR503 (microRNA 503): ExTRI2; PMID 29969631
- TBX21 (T-box transcription factor 21): ExTRI2 (0 up, 4 down); PMID 28232831, 30301506, 25736456
- EP300 (EP300 lysine acetyltransferase): ExTRI2 (0 up, 2 down); PMID 22074660
- CCND1 (cyclin D1): ExTRI2 (0 up, 8 down); PMID 16166625, 20006573, 17668048, 17726044, 35980125
- CUX1 (cut like homeobox 1): ExTRI2; PMID 17668048
- PTGS2 (prostaglandin-endoperoxide synthase 2): ExTRI2; PMID 24926985
- NFKBIA (NFKB inhibitor alpha): ExTRI2 (0 up, 2 down); PMID 18981184
- MYC (MYC proto-oncogene, bHLH transcription factor): ExTRI2 (0 up, 2 down); PMID 35980125
- CD40 (CD40 molecule): ExTRI2; PMID 20006573
- TRBV20OR9-2 (T cell receptor beta variable 20/OR9-2 (non-functional)): ExTRI2; PMID 15371550
- SNAI2 (snail family transcriptional repressor 2): ExTRI2; PMID 25086032
- CD44 (CD44 molecule (IN blood group)): ExTRI2; PMID 26080397
- PKM (pyruvate kinase M1/2): ExTRI2 (1 up, 3 down); PMID 33863392, 36810109
- MIR34A (microRNA 34a): ExTRI2; PMID 22074660
- BAX (BCL2 associated X, apoptosis regulator): ExTRI2 (1 up, 1 down); PMID 20075864, 25721046, 23876508
- CTNNB1 (catenin beta 1): ExTRI2 (0 up, 4 down); PMID 29765542, 35980125
- FZD5 (frizzled class receptor 5): ExTRI2; PMID 35493872
- MDM2 (MDM2 proto-oncogene): ExTRI2; PMID 26629941
- ABCG2 (ATP binding cassette subfamily G member 2 (JR blood group)): ExTRI2 (0 up, 2 down); PMID 33543840, 33082288
- FOXP3 (forkhead box P3): ExTRI2 (1 up, 1 down); PMID 25993445, 26168735
- IL17A (interleukin 17A): ExTRI2 (0 up, 4 down); PMID 26609032, 25736456, 28232831
- BBC3 (BCL2 binding component 3): ExTRI2 (0 up, 2 down); PMID 20075864, 23876508
- VEGFA (vascular endothelial growth factor A): ExTRI2; PMID 24926985
